EC 3.2.1.215: arabinogalactan exo alpha-(1,3)-alpha-D-galactosyl-(1->3)-L-arabinofuranosidase (non-reducing end)

Reaction catalysed:
- Hydrolysis of alpha-D-Galp-(1->3)-L-Araf disaccharides from non-reducing terminals in branches of type II arabinogalactan attached to proteins
Other names: 3-O-alpha-D-galactosyl-alpha-L-arabinofuranosidase
Comments:
- The enzyme, characterized from the bacterium Bifidobacterium longum, specifically hydrolyzes alpha-D-Galp-(1->3)-L-Araf disaccharides from the non-reducing terminal of arabinogalactan using an exo mode of action.
- It is particularly active with gum arabic arabinogalactan, a type II arabinogalactan produced by acacia trees.
- The enzyme can also hydrolyze beta-L-Arap-(1->3)-L-Araf disaccharides, but this activity is significantly lower.
Class: Hydrolases (EC 3.-.-.-) > Glycosylases (EC 3.2.-.-) > Glycosidases, i.e. enzymes hydrolyzing O- and S-glycosyl compounds (EC 3.2.1.-)

Swiss-Prot proteins (1 in 1 organisms):
- Bifidobacterium longum subsp. longum: BLGA_00340 (P0DXE8)
